# TREML1 (triggering receptor expressed on myeloid cells like 1)

Organism: Homo sapiens
Source: PhosphoSitePlus regulatory sites

Modified sites with a known effect (1):
- Y281 phosphorylation: VCSKPVTyATVIFPG | function: molecular association, regulation | process: signaling pathway regulation | protein binding: SHIP-2 (induced) | note: enhanced calcium signaling | PMID 15128762

Protein type: Immunoglobulin superfamily; Membrane protein, integral
UniProt: Q86YW5
